Compound: Ferrocytochrome b5
KEGG compound C00999

[Reactions]
* NADH + 2 Ferricytochrome b5 <=> NAD+ + 2 Ferrocytochrome b5 + H+ (R00100, EC 1.6.2.2)
* CMP-N-acetylneuraminate + 2 Ferrocytochrome b5 + Oxygen + 2 H+ <=> CMP-N-glycoloylneuraminate + 2 Ferricytochrome b5 + H2O (R01115, EC 1.14.18.2)
* N-Acetylneuraminate + 2 Ferrocytochrome b5 + Oxygen + 2 H+ <=> N-Glycoloyl-neuraminate + 2 Ferricytochrome b5 + H2O (R01803, EC 1.14.18.2)
* Stearoyl-CoA + 2 Ferrocytochrome b5 + Oxygen + 2 H+ <=> Oleoyl-CoA + 2 Ferricytochrome b5 + 2 H2O (R02222, EC 1.14.19.1)
* Ferricytochrome b5 + Ascorbate <=> Monodehydroascorbate + Ferrocytochrome b5 + H+ (R03147)
* Linoleoyl-CoA + 2 Ferrocytochrome b5 + Oxygen + 2 H+ <=> gamma-Linolenoyl-CoA + 2 Ferricytochrome b5 + 2 H2O (R03814, EC 1.14.19.3)
* 4,4-Dimethyl-5alpha-cholest-7-en-3beta-ol + 2 Ferrocytochrome b5 + Oxygen + 2 H+ <=> 4alpha-Hydroxymethyl-4beta-methyl-5alpha-cholest-7-en-3beta-ol + 2 Ferricytochrome b5 + H2O (R04501, EC 1.14.18.9)
* 1-Alkyl-2-acylglycerophosphoethanolamine + 2 Ferrocytochrome b5 + Oxygen + 2 H+ <=> O-1-Alk-1-enyl-2-acyl-sn-glycero-3-phosphoethanolamine + 2 Ferricytochrome b5 + 2 H2O (R04571, EC 1.14.19.77)
* 4alpha-Hydroxymethyl-4beta-methyl-5alpha-cholest-7-en-3beta-ol + 2 Ferrocytochrome b5 + Oxygen + 2 H+ <=> 3beta-Hydroxy-4beta-methyl-5alpha-cholest-7-ene-4alpha-carbaldehyde + 2 Ferricytochrome b5 + 2 H2O (R05733, EC 1.14.18.9)
* 3beta-Hydroxy-4beta-methyl-5alpha-cholest-7-ene-4alpha-carbaldehyde + 2 Ferrocytochrome b5 + Oxygen + 2 H+ <=> 3beta-Hydroxy-4beta-methyl-5alpha-cholest-7-ene-4alpha-carboxylate + 2 Ferricytochrome b5 + H2O (R05734, EC 1.14.18.9)
* Linoleate + 2 Ferrocytochrome b5 + Oxygen + 2 H+ <=> Crepenynate + 2 Ferricytochrome b5 + 2 H2O (R05740, EC 1.14.19.39)
* Dihydroceramide + 2 Ferrocytochrome b5 + Oxygen + 2 H+ <=> N-Acylsphingosine + 2 Ferricytochrome b5 + 2 H2O (R06519, EC 1.14.19.17)
* Sphinganine + 2 Ferrocytochrome b5 + Oxygen + 2 H+ <=> Phytosphingosine + 2 Ferricytochrome b5 + H2O (R06525, EC 1.14.18.5)
* Dihydroceramide + 2 Ferrocytochrome b5 + Oxygen + 2 H+ <=> Phytoceramide + 2 Ferricytochrome b5 + H2O (R06526, EC 1.14.18.5)
* Lathosterol + 2 Ferrocytochrome b5 + Oxygen + 2 H+ <=> 7-Dehydrocholesterol + 2 Ferricytochrome b5 + 2 H2O (R07215, EC 1.14.19.20)
* Delta7-Avenasterol + 2 Ferrocytochrome b5 + Oxygen + 2 H+ <=> 5-Dehydroavenasterol + 2 Ferricytochrome b5 + 2 H2O (R07486, EC 1.14.19.20)
* Episterol + 2 Ferrocytochrome b5 + Oxygen + 2 H+ <=> 5-Dehydroepisterol + 2 Ferricytochrome b5 + 2 H2O (R07491, EC 1.14.19.20)
* 14-Demethyllanosterol + 6 Ferrocytochrome b5 + 3 Oxygen + 6 H+ <=> 4alpha-Methylzymosterol-4-carboxylate + 6 Ferricytochrome b5 + 4 H2O (R07509, EC 1.14.18.9)
* (9Z,12Z,15Z)-Octadecatrienoyl-CoA + 2 Ferrocytochrome b5 + Oxygen + 2 H+ <=> (6Z,9Z,12Z,15Z)-Octadecatetraenoyl-CoA + 2 Ferricytochrome b5 + 2 H2O (R07933, EC 1.14.19.3)
* NADPH + 2 Ferricytochrome b5 <=> NADP+ + 2 Ferrocytochrome b5 (R08539, EC 1.6.2.4)
* 4,4-Dimethyl-5alpha-cholest-7-en-3beta-ol + 6 Ferrocytochrome b5 + 3 Oxygen + 6 H+ <=> 3beta-Hydroxy-4beta-methyl-5alpha-cholest-7-ene-4alpha-carboxylate + 6 Ferricytochrome b5 + 4 H2O (R10057, EC 1.14.18.9)
* Eicosanoyl-CoA + Ferrocytochrome b5 + Oxygen + 2 H+ <=> (Z)-Icos-5-enoyl-CoA + Ferricytochrome b5 + 2 H2O (R10926, EC 1.14.19.10)
* Phytoceramide + 2 Ferrocytochrome b5 + Oxygen + 2 H+ <=> (2'R)-2'-Hydroxyphytoceramide + 2 Ferricytochrome b5 + H2O (R11001, EC 1.14.18.6)
* 1-Acyl-2-oleoyl-sn-glycero-3-phosphocholine + 2 Ferrocytochrome b5 + Oxygen + 2 H+ <=> 1-Acyl-2-[(12R)-12-hydroxyoleoyl]-sn-glycero-3-phosphocholine + 2 Ferricytochrome b5 + H2O (R11002, EC 1.14.18.4)
* Dihydroceramide + 2 Ferrocytochrome b5 + Oxygen + 2 H+ <=> (2'R)-2'-Hydroxydihydroceramide + 2 Ferricytochrome b5 + H2O (R11003, EC 1.14.18.7)
* N-Acylsphingosine + 2 Ferrocytochrome b5 + Oxygen + 2 H+ <=> (4E,8E)-Sphinga-4,8-dienine ceramide + 2 Ferricytochrome b5 + 2 H2O (R11005, EC 1.14.19.18)
* (4E,8E)-Sphinga-4,8-dienine ceramide + 2 Ferrocytochrome b5 + Oxygen + 2 H+ <=> (4E,8E,10E)-Sphinga-4,8,10-trienine ceramide + 2 Ferricytochrome b5 + 2 H2O (R11006, EC 1.14.19.19)
* Phytoceramide + 2 Ferrocytochrome b5 + Oxygen + 2 H+ <=> (4R,8E)-4-Hydroxysphing-8-enine ceramide + 2 Ferricytochrome b5 + 2 H2O (R11009, EC 1.14.19.29)
* Phytoceramide + 2 Ferrocytochrome b5 + Oxygen + 2 H+ <=> (4R,8Z)-4-Hydroxysphing-8-enine ceramide + 2 Ferricytochrome b5 + 2 H2O (R11010, EC 1.14.19.29)
* Palmitoyl-CoA + 2 Ferrocytochrome b5 + Oxygen + 2 H+ <=> (14E)-Hexadec-14-enoyl-CoA + 2 Ferricytochrome b5 + 2 H2O (R11011, EC 1.14.19.32)
* Palmitoyl-CoA + 2 Ferrocytochrome b5 + Oxygen + 2 H+ <=> (14Z)-Hexadec-14-enoyl-CoA + 2 Ferricytochrome b5 + 2 H2O (R11012, EC 1.14.19.32)
* Oleoyl-CoA + 2 Ferrocytochrome b5 + Oxygen + 2 H+ <=> Linoleoyl-CoA + 2 Ferricytochrome b5 + 2 H2O (R11043, EC 1.14.19.6)
* Palmitoleoyl-CoA + 2 Ferrocytochrome b5 + Oxygen + 2 H+ <=> (9Z,12Z)-Hexadeca-9,12-dienoyl-CoA + 2 Ferricytochrome b5 + 2 H2O (R11044, EC 1.14.19.6)
* 8,11,14-Eicosatrienoyl-CoA + 2 Ferrocytochrome b5 + Oxygen + 2 H+ <=> Arachidonyl-CoA + 2 Ferricytochrome b5 + 2 H2O (R11059, EC 1.14.19.44)
* (8Z,11Z,14Z,17Z)-Icosatetraenoyl-CoA + 2 Ferrocytochrome b5 + Oxygen + 2 H+ <=> (5Z,8Z,11Z,14Z,17Z)-Icosapentaenoyl-CoA + 2 Ferricytochrome b5 + 2 H2O (R11060, EC 1.14.19.44)
* (9Z,12Z,15Z,18Z,21Z)-Tetracosapentaenoyl-CoA + 2 Ferrocytochrome b5 + Oxygen + 2 H+ <=> (6Z,9Z,12Z,15Z,18Z,21Z)-Tetracosahexaenoyl-CoA + 2 Ferricytochrome b5 + 2 H2O (R11110, EC 1.14.19.3)
* (9Z,12Z,15Z,18Z)-Tetracosatetraenoyl-CoA + 2 Ferrocytochrome b5 + Oxygen + 2 H+ <=> (6Z,9Z,12Z,15Z,18Z)-Tetracosapentaenoyl-CoA + 2 Ferricytochrome b5 + 2 H2O (R11111, EC 1.14.19.3)
* Linoleoyl-[glycerolipid] + 2 Ferrocytochrome b5 + Oxygen + 2 H+ <=> Pinolenoyl-[glycerolipid] + 2 Ferricytochrome b5 + 2 H2O (R11644, EC 1.14.19.12)
* alpha-Linolenoyl-[glycerolipid] + 2 Ferrocytochrome b5 + Oxygen + 2 H+ <=> Coniferonoyl-[glycerolipid] + 2 Ferricytochrome b5 + 2 H2O (R11645, EC 1.14.19.12)
* Oleoyl-CoA + 2 Ferrocytochrome b5 + Oxygen + 2 H+ <=> (6Z,9Z)-Octadecadienoyl-CoA + 2 Ferricytochrome b5 + 2 H2O (R12167, EC 1.14.19.3)
* Icosenoyl-CoA + 2 Ferrocytochrome b5 + Oxygen + 2 H+ <=> (8Z,11Z)-Icosadienoyl-CoA + 2 Ferricytochrome b5 + 2 H2O (R12168, EC 1.14.19.3)
* (8Z,11Z)-Icosadienoyl-CoA + 2 Ferrocytochrome b5 + Oxygen + 2 H+ <=> (5Z,8Z,11Z)-Icosatrienoyl-CoA + 2 Ferricytochrome b5 + 2 H2O (R12169, EC 1.14.19.44)
* (11Z,14Z,17Z)-Icosatrienoyl-CoA + 2 Ferrocytochrome b5 + Oxygen + 2 H+ <=> (8Z,11Z,14Z,17Z)-Icosatetraenoyl-CoA + 2 Ferricytochrome b5 + 2 H2O (R12170, EC 1.14.19.3)
* (11Z,14Z)-Icosadienoyl-CoA + 2 Ferrocytochrome b5 + Oxygen + 2 H+ <=> 8,11,14-Eicosatrienoyl-CoA + 2 Ferricytochrome b5 + 2 H2O (R12171, EC 1.14.19.3)
* Palmitoyl-CoA + 2 Ferrocytochrome b5 + Oxygen + 2 H+ <=> Sapienoyl-CoA + 2 Ferricytochrome b5 + 2 H2O (R12172, EC 1.14.19.3)
* Palmitoyl-CoA + 2 Ferrocytochrome b5 + Oxygen + 2 H+ <=> Palmitoleoyl-CoA + 2 Ferricytochrome b5 + 2 H2O (R12173, EC 1.14.19.1)
* Linoleoyl-CoA + 2 Ferrocytochrome b5 + Oxygen + 2 H+ <=> (9Z,12Z,15Z)-Octadecatrienoyl-CoA + 2 Ferricytochrome b5 + 2 H2O (R12205, EC 1.14.19.-)
* 1-Hexacosanoyl-2-acyl-[phosphoglycerolipid] + 2 Ferrocytochrome b5 + Oxygen + 2 H+ <=> 1-[(17Z)-Hexacos-17-enoyl]-2-acyl-[phosphoglycerolipid] + 2 Ferricytochrome b5 + 2 H2O (R12233, EC 1.14.19.75)
* 1-Tetracosanoyl-2-acyl-[phosphoglycerolipid] + 2 Ferrocytochrome b5 + Oxygen + 2 H+ <=> 1-[(15Z)-Tetracos-15-enoyl]-2-acyl-[phosphoglycerolipid] + 2 Ferricytochrome b5 + 2 H2O (R12234, EC 1.14.19.75)
* Squalene + 2 Ferrocytochrome b5 + Oxygen + 2 H+ <=> (S)-2,3-Epoxysqualene + 2 Ferricytochrome b5 + H2O (R12355, EC 1.14.19.-)
* 24-Methylidenecycloartanol + 2 Ferrocytochrome b5 + Oxygen + 2 H+ <=> 4alpha-(Hydroxymethyl)-4beta,14alpha-dimethyl-9beta,19-cyclo-5alpha-ergost-24(24(1))-en-3beta-ol + 2 Ferricytochrome b5 + H2O (R12368, EC 1.14.18.10)
* 4alpha-(Hydroxymethyl)-4beta,14alpha-dimethyl-9beta,19-cyclo-5alpha-ergost-24(24(1))-en-3beta-ol + 2 Ferrocytochrome b5 + Oxygen + 2 H+ <=> 4alpha-Formyl-4beta,14alpha-dimethyl-9beta,19-cyclo-5alpha-ergost-24(24(1))-en-3beta-ol + 2 Ferricytochrome b5 + 2 H2O (R12369, EC 1.14.18.10)
* 4alpha-Formyl-4beta,14alpha-dimethyl-9beta,19-cyclo-5alpha-ergost-24(24(1))-en-3beta-ol + 2 Ferrocytochrome b5 + Oxygen + 2 H+ <=> 3beta-Hydroxy-4beta,14alpha-dimethyl-9beta,19-cyclo-5alpha-ergost-24(24(1))-en-4alpha-carboxylate + 2 Ferricytochrome b5 + H2O (R12370, EC 1.14.18.10)
* 24-Methylenelophenol + 2 Ferrocytochrome b5 + Oxygen + 2 H+ <=> 4alpha-(Hydroxymethyl)ergosta-7,24(24(1))-dien-3beta-ol + 2 Ferricytochrome b5 + H2O (R12372, EC 1.14.18.11)
* 4alpha-(Hydroxymethyl)ergosta-7,24(24(1))-dien-3beta-ol + 2 Ferrocytochrome b5 + Oxygen + 2 H+ <=> 4alpha-Formylergosta-7,24(24(1))-dien-3beta-ol + 2 Ferricytochrome b5 + 2 H2O (R12373, EC 1.14.18.11)
* 4alpha-Formylergosta-7,24(24(1))-dien-3beta-ol + 2 Ferrocytochrome b5 + Oxygen + 2 H+ <=> 3beta-Hydroxyergosta-7,24(24(1))-dien-4alpha-carboxylate + 2 Ferricytochrome b5 + H2O (R12374, EC 1.14.18.11)
* 24-Methylidenecycloartanol + 6 Ferrocytochrome b5 + 3 Oxygen + 6 H+ <=> 3beta-Hydroxy-4beta,14alpha-dimethyl-9beta,19-cyclo-5alpha-ergost-24(24(1))-en-4alpha-carboxylate + 6 Ferricytochrome b5 + 4 H2O (R12377, EC 1.14.18.10)
* 24-Methylenelophenol + 6 Ferrocytochrome b5 + 3 Oxygen + 6 H+ <=> 3beta-Hydroxyergosta-7,24(24(1))-dien-4alpha-carboxylate + 6 Ferricytochrome b5 + 4 H2O (R12378, EC 1.14.18.11)
* 24-Ethylidenelophenol + 6 Ferrocytochrome b5 + 3 Oxygen + 6 H+ <=> 4alpha-Carboxy-stigmasta-7,24(24(1))-dien-3beta-ol + 6 Ferricytochrome b5 + 4 H2O (R12379, EC 1.14.18.11)
* 4alpha-Methylzymosterol + 6 Ferrocytochrome b5 + 3 Oxygen + 6 H+ <=> 4alpha-Carboxy-5alpha-cholesta-8,24-dien-3beta-ol + 6 Ferricytochrome b5 + 4 H2O (R12403, EC 1.14.18.9)
* Linoleoyl-[glycerolipid] + 2 Ferrocytochrome b5 + Oxygen + 2 H+ <=> alpha-Linolenoyl-[glycerolipid] + 2 Ferricytochrome b5 + 2 H2O (R12416, EC 1.14.19.25)
* alpha-Linolenoyl-[glycerolipid] + 2 Ferrocytochrome b5 + Oxygen + 2 H+ <=> Stearidonoyl-[glycerolipid] + 2 Ferricytochrome b5 + 2 H2O (R13058, EC 1.14.19.47)
* Linoleoyl-[glycerolipid] + 2 Ferrocytochrome b5 + Oxygen + 2 H+ <=> gamma-Linolenoyl-[glycerolipid] + 2 Ferricytochrome b5 + 2 H2O (R13059, EC 1.14.19.47)

[Pathways]
* O-Antigen nucleotide sugar biosynthesis (map00541)

[Cross-references]
* PubChem: 4245
